Reaction: O-Acetyl-L-serine + Cyanide <-> Acetate + 3-Cyano-L-alanine (SABIO-RK)

Caenorhabditis elegans: cysteine synthase (EC 2.5.1.47), cysl-3 (O01592). Source: Biochemical properties of nematode O-acetylserine(thiol)lyase paralogs imply their distinct roles in hydrogen sulfide homeostasis (PMID 24100226).
  Cyanide + O-Acetyl-L-serine => Acetate + 3-Cyano-L-alanine; cofactor Pyridoxal phosphate; rate law Hill Cooperativity; recombinant; pH 7.5, 25 °C; concentration(unknown compound) 0.001 mg/ml, concentration(O-Acetyl-L-serine) 0.001 to 0.01 M, Hill coefficient(O-Acetyl-L-serine) 1.7 ± 0.3, concentration(Pyridoxal phosphate) 0.001 M, kcat/Km(O-Acetyl-L-serine) 800 M^-1 s^-1, kcat 2.3 ± 0.1 s^-1, concentration(Cyanide) 0.01 M, S_half(O-Acetyl-L-serine) 0.0027 ± 0.0003 M
  O-Acetyl-L-serine + Cyanide => 3-Cyano-L-alanine + Acetate; cofactor Pyridoxal phosphate; rate law Michaelis-Menten; recombinant; pH 7.5, 25 °C; concentration(Pyridoxal phosphate) 0.001 M, Km(Cyanide) 0.0024 ± 0.0004 M, kcat/Km(Cyanide) 1000 M^-1 s^-1, concentration(unknown compound) 0.001 mg/ml, concentration(O-Acetyl-L-serine) 0.01 M, Hill coefficient(Cyanide) 1.5 ± 0.3, kcat 2.3 ± 0.1 s^-1, concentration(Cyanide) 0.001 to 0.01 M
Caenorhabditis elegans: cysteine synthase (EC 2.5.1.47), cysl-2 (O45679). Source: Biochemical properties of nematode O-acetylserine(thiol)lyase paralogs imply their distinct roles in hydrogen sulfide homeostasis (PMID 24100226).
  Cyanide + O-Acetyl-L-serine => Acetate + 3-Cyano-L-alanine; cofactor Pyridoxal phosphate; rate law Hill Cooperativity; recombinant; pH 7.5, 25 °C; Hill coefficient(O-Acetyl-L-serine) 2.1 ± 0.5, S_half(O-Acetyl-L-serine) 0.0019 ± 0.0003 M, concentration(unknown compound) 0.001 mg/ml, concentration(Cyanide) 0.01 M, kcat 13 ± 0.7 s^-1, kcat/Km(O-Acetyl-L-serine) 6800 M^-1 s^-1, concentration(Pyridoxal phosphate) 0.001 M, concentration(O-Acetyl-L-serine) 0.001 to 0.01 M
  O-Acetyl-L-serine + Cyanide => 3-Cyano-L-alanine + Acetate; cofactor Pyridoxal phosphate; rate law Michaelis-Menten; recombinant; pH 7.5, 25 °C; kcat 13 ± 0.7 s^-1, concentration(Cyanide) 0.001 to 0.01 M, kcat/Km(Cyanide) 1.62e+04 M^-1 s^-1, concentration(unknown compound) 0.001 mg/ml, concentration(Pyridoxal phosphate) 0.001 M, Hill coefficient(Cyanide) 1.1 ± 0.2, concentration(O-Acetyl-L-serine) 0.01 M, Km(Cyanide) 0.0008 ± 0.0001 M
Caenorhabditis elegans: cysteine synthase (EC 2.5.1.47), cysl-1 (Q93244). Source: Biochemical properties of nematode O-acetylserine(thiol)lyase paralogs imply their distinct roles in hydrogen sulfide homeostasis (PMID 24100226).
  O-Acetyl-L-serine + Cyanide => Acetate + 3-Cyano-L-alanine; cofactor Pyridoxal phosphate; rate law Michaelis-Menten; recombinant; pH 7.5, 25 °C; concentration(unknown compound) 0.001 mg/ml, kcat/Km(O-Acetyl-L-serine) 2500 M^-1 s^-1, Km(O-Acetyl-L-serine) 0.001 ± 0.0001 M, concentration(O-Acetyl-L-serine) 0.001 to 0.01 M, concentration(Pyridoxal phosphate) 0.001 M, concentration(Cyanide) 0.01 M, kcat 2.5 ± 0.1 s^-1, Hill coefficient(O-Acetyl-L-serine) 1.6 ± 0.3
  Cyanide + O-Acetyl-L-serine => 3-Cyano-L-alanine + Acetate; cofactor Pyridoxal phosphate; rate law Michaelis-Menten; recombinant; pH 7.5, 25 °C; Hill coefficient(Cyanide) 1.4 ± 0.3, concentration(O-Acetyl-L-serine) 0.01 M, Km(Cyanide) 0.0093 ± 0.0019 M, concentration(Pyridoxal phosphate) 0.001 M, kcat 2.5 ± 0.1 s^-1, concentration(unknown compound) 0.001 mg/ml, concentration(Cyanide) 0.001 to 0.01 M
Pseudomonas putida: L-3-cyanoalanine synthase (EC 4.4.1.9), A0A1B4XK00. Source: Nitrile-synthesizing enzyme: Screening, purification and characterization (PMID 27250663).
  O-Acetyl-L-serine + Cyanide => Acetate + 3-Cyano-L-alanine; rate law Michaelis-Menten; 30 °C; concentration(Cyanide) 0.01 M, Km(O-Acetyl-L-serine) 0.01 M, Vmax 5.95e-05 mol s^-1 g^-1
  Cyanide + O-Acetyl-L-serine => Acetate + 3-Cyano-L-alanine; rate law Hill Cooperativity; 30 °C; concentration(O-Acetyl-L-serine) 0.01 M, Hill coefficient(Cyanide) 5.28, S_half(Cyanide) 0.0164 M